A KEGG ortholog group

Pathways:
Lysosome (map04142)

Diseases:
Sialuria (H00147)

Functional classification:
KEGG Orthology (KO) > Brite Hierarchies > Protein families: signaling and cellular processes > Transporters
Transporters > Solute carrier family (SLC) > SLC17: Vesicular glutamate transporter
Transporters > Major facilitator superfamily (MFS) > Organic acid transporters > Anion:cation symporter (ACS) family

The ortholog described above: MFS transporter, ACS family, solute carrier family 17 (sodium-dependent inorganic phosphate cotransporter), member 5
KEGG ortholog K12301
Symbol: SLC17A5

Genes in model organisms:
Homo sapiens (human): SLC17A5
Mus musculus (house mouse): Slc17a5
Drosophila melanogaster (fruit fly): MFS10, Picot
Caenorhabditis elegans (nematode): slc-17.9
Rattus norvegicus (rat): Slc17a5
Danio rerio (zebrafish): si:ch1073-513e17.1, slc17a5

Cross-references:
TC: 2.A.1.14.10 2.A.1.14.34

References:
Verheijen FW et al. A new gene, encoding an anion transporter, is mutated in sialic acid storage diseases. Nat Genet 23:462-5 (1999) doi:10.1038/70585
